An enzyme

[Reaction]
* an N-carbamoyl-L-2-amino acid (a 2-ureido carboxylate) + H2O = an L-2-amino acid + NH3 + CO2

[Reactions in KEGG]
* L-Glutamate + Ammonia + CO2 <=> N-Carbamyl-L-glutamate + H2O (R00254)
* N-Carbamoyl-L-amino acid + H2O <=> L-Amino acid + Ammonia + CO2 (R05782)

[Substrates]
* N-carbamoyl-L-2-amino acid; H2O

[Products]
* L-2-amino acid; NH3; CO2

This enzyme is N-carbamoyl-L-amino-acid hydrolase.
EC 3.5.1.87
Class: Hydrolases > Acting on carbon-nitrogen bonds, other than peptide bonds > In linear amides
Systematic name: N-carbamoyl-L-amino-acid amidohydrolase
Also called: N-carbamyl L-amino acid amidohydrolase; N-carbamoyl-L-amino acid amidohydrolase; L-N-carbamoylase; N-carbamoylase (ambiguous)

[Comment]
* This enzyme, along with EC 3.5.1.77 (N-carbamoyl-D-amino-acid hydrolase), EC 5.1.99.5 (hydantoin racemase) and hydantoinase, forms part of the reaction cascade known as the "hydantoinase process", which allows the total conversion of D,L-5-monosubstituted hydantoins into optically pure D- or L-amino acids [3]. The enzyme from Alcaligenes xylosoxidans has broad specificity for carbamoyl-L-amino acids, although it is inactive on the carbamoyl derivatives of glutamate, aspartate, arginine, tyrosine or tryptophan. The enzyme from Sinorhizobium meliloti requires a divalent cation for activity and can hydrolyse N-carbamoyl-L-tryptophan as well as N-carbamoyl L-amino acids with aliphatic substituents [2]. The enzyme is inactive on derivatives of D-amino acids. In addition to N-carbamoyl L-amino acids, the enzyme can also hydrolyse formyl and acetyl derivatives to varying degrees [1,2].

[Orthologs]
* beta-ureidopropionase / N-carbamoyl-L-amino-acid hydrolase (pydC, K06016)

[History]
* EC 3.5.1.87 created 2001, modified 2008

[References]
* Ogawa J et al. Purification and characterization of N-carbamoyl-L-amino acid amidohydrolase with broad substrate specificity from Alcaligenes xylosoxidans. Appl Microbiol Biotechnol 43:1039-43 (1995) PMID:8590654
* Martinez-Rodriguez S et al. Molecular cloning and biochemical characterization of L-N-carbamoylase from Sinorhizobium meliloti CECT4114. J Mol Microbiol Biotechnol 9:16-25 (2005) PMID:16254442
* Altenbuchner J et al. Hydantoinases and related enzymes as biocatalysts for the synthesis of unnatural chiral amino acids. Curr Opin Biotechnol 12:559-63 (2001) PMID:11849938
